A biochemical reaction

Equation
N-Acetyl-D-glutamate <=> N-Acetyl-L-glutamate

Compounds
  N-Acetyl-L-glutamate (C00624, C7H11NO5)
  N-Acetyl-D-glutamate (C22611, C7H11NO5)

Substrate-product pairs
  N-Acetyl-L-glutamate / N-Acetyl-D-glutamate (RC03309)

Pathways
  D-Amino acid metabolism (map00470)

The reaction described above: N-acetyl-glutamate racemase
KEGG reaction R13097

Enzymes
  N-acetyl-D-glutamate racemase (EC 5.1.1.25)

Orthologs
  L-Ala-D/L-Glu epimerase / N-acetyl-D-glutamate racemase (ycjG, ykfB, K19802): E. coli ycjG

Comment
  N-acetyl-D-glutamate racemase

Cross-references
  RHEA: 76502

References
  Yu Y et al. Novel D-glutamate catabolic pathway in marine Proteobacteria and halophilic archaea. ISME J 17:537-548 (2023) PMID:36690779
